MNXR182996: reaction in the MetaNetX namespace

Reaction: UDP + Peptide beta-D-galactosyl-(1->3)-N-acetyl-alpha-D-galactosaminyl-L-serine = UDP-alpha-D-galactose + N-Acetyl-alpha-D-galactosaminyl-polypeptide
Not balanced or not checked.
Compounds:
- UDP (MNXM1102128; chebi:58223), C9H11N2O12P2, charge -3, SMILES O=C1C=CN([C@@H]2O[C@H](COP(=O)([O-])OP(=O)([O-])[O-])[C@@H](O)[C@H]2O)C(=O)N1
- Peptide beta-D-galactosyl-(1->3)-N-acetyl-alpha-D-galactosaminyl-L-serine (MNXM730671; keggC:C04776), C18H29N3O13*2, charge 0, SMILES [*]NC(=O)[C@H](CO[C@H]1O[C@H](CO)[C@H](O)[C@H](O[C@@H]2O[C@H](CO)[C@H](O)[C@H](O)[C@H]2O)[C@H]1NC(C)=O)NC([*])=O
- UDP-alpha-D-galactose (MNXM1104754; chebi:66914), C15H22N2O17P2, charge -2, SMILES O=C1C=CN([C@@H]2O[C@H](COP(=O)([O-])OP(=O)([O-])O[C@H]3O[C@H](CO)[C@H](O)[C@H](O)[C@H]3O)[C@@H](O)[C@H]2O)C(=O)N1
- N-Acetyl-alpha-D-galactosaminyl-polypeptide (MNXM7559; keggC:C04387), C8H14NO6*, charge 0, SMILES [*]O[C@H]1O[C@H](CO)[C@H](O)[C@H](O)[C@H]1NC(C)=O

The same reaction in each source database:
- ModelSEED rxn39521: UDP-galactose + Tn antigen = UDP + D-Galactosyl-3-(N-acetyl-beta-D-galactosaminyl)-L-serine
